RNF152 (ring finger protein 152)
Homo sapiens, UbiBrowser, known E3 ligase substrates

E3 family: RING

Substrates (4):
- RHEB (Ras homolog, mTORC1 binding): PMID 32296023
- RNF152 (ring finger protein 152): RNF152 is polyubiquitinated through Lys-48 linkageSelf-ubiquitination of RNF152 in vivoK48R mutation affected RNF152 polyubiquitination.; PMID 21203937
- RRAGA (Ras related GTP binding A): Ubiquitination by RNF152 generates an anchor on RagA to recruit its inhibitor GATOR1, a GAP complex for Rag GTPases; PMID 25936802
- TSPAN12 (tetraspanin 12): Mechanistically, RNF152 interacted with TSPAN12 and targeted it for ubiquitination and proteasomal degradation, thereby inhibiting TSPAN12-dependent CXCL6 expression and HCC progression; PMID 33602225
